Pathway figure: Fumarate, succinate, and (R)-2HG, respectively
Paper: Complex role of HIF in cancer: the known, the unknown, and the unexpected. Patricia Denise Tiburcio, et al. Hypoxia (Auckl). 2014;2:59-70. PMC5045057, Figure 3

Caption: Pathways of FH, SDH, and IDH mutations leading to tumorigenesis.Notes: (A) FH, SDH, IDH mutations result in the accumulation of fumarate, succinate, and (R)-2HG, respectively. During incipient tumor development, accumulation of fumarate inhibits KEAP1, thereby activating the NRF2 antioxidant response and resulting in renal cyst development. Similarly, succinate has been shown to inhibit PHD3-mediated apoptosis of neuronal cells during embryonic development, resulting in hyperplasia in the sympathoadrenal tissues. (R)-2HG stimulates PHD activity as a cosubstrate and reduces HIF signaling for glial and leukemic transformation. (B) During tumor progression, increased levels of fumarate, succinate, and (R)-2HG all share a common pathway by inhibiting the JmjC domain-containing histone demethylases (KDM) and the TET family of DNA hydroxylases. This leads to genome-wide DNA hypermethylation and tumorigenesis. Furthermore, increased levels of fumarate and succinate, as well as decreased levels of 2OG inhibit the HIF prolyl hydroxylases to activate the HIF signaling. Inhibited steps are shaded.Abbreviations: SDH, succinate dehydrogenase; FH, fumarate hydratase; IDH, isocitrate dehydrogenase; PHD, prolyl hydroxylase domain-containing protein; KEAP1, kelch-like ECH-associated protein 1; (R)-2HG, (R)-enantiomer of 2-hydroxyglutarate; NRF2, nuclear factor erythroid 2-like 2; 2OG, 2-oxoglutarate; HIF, hypoxia-inducible factor.
